MNXR203127: reaction in the MetaNetX namespace

Reaction: nitrite (MNXM107) + NADP(+) (MNXM5) + pentaerythritol trinitrate (MNXM73264) = pentaerythritol tetranitrate (MNXM73164) + NADPH (MNXM738702)
Mass and charge balanced.

The same reaction in each source database:
- Rhea 80163: pentaerythritol tetranitrate + NADPH = pentaerythritol trinitrate + nitrite + NADP(+)
